Pbsn (MGI:MGI:1860484)
GO-CAM causal activity model. Organism: Mus musculus.

Other statements:
- Pbsn (located in extracellular region (part of prostate gland secretion)) [direct assay: PMID 10861744]